VLDLR internalisation and degradation

Organism: Homo sapiens
Source: Reactome R-HSA-8866427; GO: low-density lipoprotein particle receptor catabolic process (GO:0032802)

Part of: Plasma lipoprotein clearance

The steps involved in proprotein convertase PCSK9-induced degradation of VLDLR are described here (Poirier et al. 2008). The rate of this catabolic process plays a clinically significant role in determining the efficiency of lipoprotein clearance from the blood.
References, PMID: 18039658

Steps (the source gives no order; links and order are inferred where one step's product is used by another):

Step 1: VLDLR binds PCSK9
Circulating proprotein convertase subtilisin/kexin type 9 (PCSK9) is an important regulator of plasma cholesterol homeostasis by binding to low-density lipid receptor family members and promoting their degradation in lysosomes (Poirier et al. 2008). In mice, it was observed that circulating PCSK9 can regulate VLDLR protein levels in adipose tissue and thereby, fat accumulation. The absence of PCSK9 led to an increase in lipid uptake resulting in adipocyte hypertrophy which was LDLR-independent (Roubtsova et al. 2011). Whether increased fat deposition also occurs in humans lacking functional PCSK9 remains to be elucidated.
Reaction: PCSK9 [extracellular region] + VLDLR [plasma membrane] => VLDL:PCSK9 [plasma membrane]
Where:
  VLDL:PCSK9 = complex of PCSK9, VLDLR
References, PMID: 18039658, 21273557
Leads to: step 2

Step 2: VLDLR:PCSK9 binds Clathrin-coated vesicles
Once proprotein convertase subtilisin/kexin type 9 (PCSK9) binds to very low-density lipoprotein receptor (VLDLR), the resultant complex is internalised via the canonical clathrin-dependent endocytic machinery. This degradation route that does not require ubiquitination of the cytoplasmic tail of the receptor and does not involve proteasomal or autophagy pahtways (Zhang et al. 2007, Poirier et al. 2008).
Reaction: VLDL:PCSK9 + Clathrin:AP-2 complex => VLDL:PCSK9:Clathrin:AP2
Location: plasma membrane
Where:
  Clathrin:AP-2 complex = complex of 3xCLTA:3xCLTC, AP-2 complex
  3xCLTA:3xCLTC = complex of 3 CLTA, 3 CLTC
  AP-2 complex = complex of Adaptor protein complex 2 (AP-2) large adaptins, AP2M1, AP2B1, AP2S1
  Adaptor protein complex 2 (AP-2) large adaptins = any of AP2A1, AP2A2(1-939)
  VLDL:PCSK9:Clathrin:AP2 = complex of VLDL:PCSK9, Clathrin:AP-2 complex
References, PMID: 17452316, 18039658
Leads to: step 3

Step 3: VLDLR:PCSK9:Clathrin-coated vesicle translocates from the plasma membrane to lysosomal membrane
Once proprotein convertase subtilisin/kexin type 9 (PCSK9) binds to very low-density lipoprotein receptor (VLDLR), the resultant complex is internalised via the canonical clathrin-dependent endocytic machinery. This degradation route that does not require ubiquitination of the cytoplasmic tail of the receptor and does not involve proteasomal or autophagy pathways. The PCSK9:VLDLR:Clathrin-coated vesicle complex translocates from the plasma membrane, via endosomes to the lysosomal membrane where the receptor is degraded (Zhang et al. 2007, Poirier et al. 2008).
Reaction: VLDL:PCSK9:Clathrin:AP2 [plasma membrane] => VLDL:PCSK9:Clathrin:AP2 [lysosomal membrane]
References, PMID: 17452316, 18039658

Step 4: MYLIP dimer ubiquitinates VLDLR on Lys-839
The E3 ubiquitin-protein ligase (MYLIP, aka IDOL) mediates the lysine-63 polyubiquitination and subsequent proteasomal degradation of myosin regulatory light chain (MRLC), LDLR, VLDLR and LRP8 (Sorrentino et al. 2011). It acts as a sterol-dependent inhibitor of cellular cholesterol uptake by mediating degradation of LDLR (Hong et al. 2010). Despite some similarities, the MYLIP and PCSK9 ubiquitination pathways for controlling (V)LDLR abundance appear to be independent of each other. MYLIP is a transcriptional target of liver X receptors (NR1H2 and NR1H3), which can increase MYLIP expression and hence decerease (V)LDLR levels (Zelcer et al. 2009, Hong et al. 2010, Sorrentino & Zelcer 2010, Zhang et al. 2012).
Reaction: 3 K63-Ub [cytosol] + VLDLR [plasma membrane] => Ub-K839-VLDLR [plasma membrane]
Enzyme or catalyst: MYLIP dimer [cytosol], ubiquitin protein ligase activity (EC 2.3.2.-)
Positive regulators: NR1H2,NR1H3 [nucleoplasm]
Where:
  K63-Ub = any of Ub-63-RPS27A, Ub-63-UBA52, Ub-63-UBB, Ub-139-UBB(77-152), Ub-215-UBB(153-228), Ub-63-UBC, Ub-139-UBC(77-152), Ub-215-UBC(153-228), Ub-291-UBC(229-304), Ub-367-UBC(305-380), Ub-443-UBC(381-456), Ub-519-UBC(457-532), Ub-595-UBC(533-608), Ub-671-UBC(609-684)
  Ub-63-RPS27A: with ubiquitinylated lysine at 63
  Ub-63-UBA52: with ubiquitinylated lysine at 63
  Ub-63-UBB: with ubiquitinylated lysine at 63
  Ub-139-UBB(77-152): with ubiquitinylated lysine at 139
  Ub-215-UBB(153-228): with ubiquitinylated lysine at 215
  Ub-63-UBC: with ubiquitinylated lysine at 63
  Ub-139-UBC(77-152): with ubiquitinylated lysine at 139
  Ub-215-UBC(153-228): with ubiquitinylated lysine at 215
  Ub-291-UBC(229-304): with ubiquitinylated lysine at 291
  Ub-367-UBC(305-380): with ubiquitinylated lysine at 367
  Ub-443-UBC(381-456): with ubiquitinylated lysine at 443
  Ub-519-UBC(457-532): with ubiquitinylated lysine at 519
  Ub-595-UBC(533-608): with ubiquitinylated lysine at 595
  Ub-671-UBC(609-684): with ubiquitinylated lysine at 671
  Ub-K839-VLDLR: with ubiquitinylated lysine at 839
  MYLIP dimer = complex of 2 MYLIP
  NR1H2,NR1H3 = any of NR1H2, NR1H3
References, PMID: 20427281, 19520913, 22936343, 22510808, 21734303

Participating genes (16): AP2A1, AP2A2, AP2B1, AP2M1, AP2S1, CLTA, CLTC, MYLIP, NR1H2, NR1H3, PCSK9, RPS27A, UBA52, UBB, UBC, VLDLR